prostaglandin E2 1-glyceryl ester (Homo sapiens): relations recorded in Recon X
Pathway Commons derived these pairs by rule from the database's reactions. Any PMIDs belong to those reactions, and may not test the pair.

prostaglandin E2 1-glyceryl ester is produced from glycerol [PMID 11447235]; prostaglandin E2(1-) [PMID 11447235].
prostaglandin E2 1-glyceryl ester is used to produce glycerol [PMID 11447235]; prostaglandin E2(1-) [PMID 11447235].